Reaction: 3'-Phosphoadenylyl sulfate + Dermatan sulfate <-> Adenosine 3',5'-bisphosphate + Dermatan 4,6-O-disulfate (SABIO-RK)
MetaNetX Reaction: MNXR131918

Ommastrephes sloanei: N-acetylgalactosamine 4-sulfate 6-O-sulfotransferase (EC 2.8.2.33).
  - 3'-Phosphoadenylyl sulfate + Dermatan sulfate => Dermatan 4,6-O-disulfate + Adenosine 3',5'-bisphosphate; pH 6.8, 25 °C; concentration(Reduced glutathione) 0.02 M, Km(Dermatan sulfate) 1.3e-07 M, concentration(Dermatan sulfate) 0 to 0.5 M, concentration(3'-Phosphoadenylyl sulfate) 1e-06 M, concentration(Ca2+) 0.02 M
Also curated for: Ommastrephes sloanei EC 2.8.2.33 N-acetylgalactosamine 4-sulfate 6-O-sulfotransferase (PMID 10871629).